Adam9: innate immunity interactions
Curated in InnateDB. Organism: Mus musculus.

Adam9 cleaves TNF (protein cleavage; Adam9 as enzyme, TNF as enzyme; TNF DNA). protease assay, PMID 9920899